Relations of Homo sapiens SLC1A2 in Comparative Toxicogenomics Database, through Pathway Commons
This database curates links between chemicals and genes. Its gene-to-gene pairs are inferred by rule, often only because both genes are linked to the same chemical, so the cited papers may not show a direct effect.

SLC1A2 has its expression controlled by NOG [PMID 27188386].
SLC1A2 has its state changed by F2 [PMID 2125206, 34800614]; IL6 [PMID 24576911, 34800614]; LEP [PMID 10965932, 34800614]; SLC11A2 [PMID 23764342, 34800614]; SLC30A10 [PMID 22926781, 24576911, 26628504, 28860195, 34800614]; SLC39A14 [PMID 24576911, 28860195, 34800614]; SLC40A1 [PMID 22178646, 34800614]; TF [PMID 8782865, 34800614]; TRPV6 [PMID 21146870, 34800614].
SLC1A2 is affected by (R,R,R)-alpha-tocopherol [PMID 34310962]; 17beta-estradiol [PMID 20106945, 21632981]; 2,3,7,8-tetrachlorodibenzodioxine [PMID 19933214, 20106945, 21215274, 21570461, 21632981, 21998131 and 4 more]; 2,3-dimethoxynaphthalene-1,4-dione [PMID 17547211]; 2-palmitoylglycerol [PMID 37199045]; Arsenic Trioxide [PMID 17547211]; CGP 52608 [PMID 28238834]; Manganese [PMID 34310962, 34800614]; N-acetyl-L-cysteine [PMID 34310962]; S-(1,2-dichlorovinyl)-L-cysteine [PMID 35811015]; Tungsten carbide [PMID 18078969]; aflatoxin B1 [PMID 21641981, 27153756]; aldehyde [PMID 25014914]; all-trans-retinoic acid [PMID 21934132, 23724009]; all-trans-retinol [PMID 17138558]; ampicillin [PMID 17138558]; antimycin A [PMID 33512557]; azoxystrobin [PMID 33512557]; benzo[a]pyrene [PMID 22316170, 26238291, 27901495]; bis(2-ethylhexyl) phthalate [PMID 31163220]; bisphenol A [PMID 31601247, 32363662]; butanal [PMID 26079696]; cadmium atom [PMID 35301059]; cinnamaldehyde [PMID 19524605]; cobalt atom [PMID 18078969].
SLC1A2 is affected by copper(II) sulfate [PMID 19549813]; corticosterone [PMID 17138558]; cyclosporin A [PMID 25562108]; deguelin [PMID 33512557]; dorsomorphin [PMID 27188386]; doxorubicin [PMID 29803840]; fulvestrant [PMID 31601247]; hesperidin [PMID 34800614]; hydrogen peroxide [PMID 17138558]; ivermectin [PMID 32959892]; lipopolysaccharide [PMID 35811015]; manganese(II) chloride [PMID 19615351, 24782323, 29183790, 29778792]; mercury dibromide [PMID 26272509, 27188386]; methylmercury chloride [PMID 23179753]; p-chloromercuribenzoic acid [PMID 26272509, 27188386]; penicillin [PMID 17138558]; pentanal [PMID 26079696]; perfluorooctane-1-sulfonic acid [PMID 33772556]; perfluorooctanoic acid [PMID 33772556]; phenylmercury acetate [PMID 26272509, 27188386]; picoxystrobin [PMID 33512557]; propanal [PMID 26079696]; pyrimidifen [PMID 33512557]; quercetin [PMID 21632981]; rifampicin [PMID 27199754].
SLC1A2 is affected by tebufenpyrad [PMID 33512557]; thiamphenicol [PMID 21945230]; thifluzamide [PMID 33512557]; trichostatin A [PMID 15901671, 19924110, 24469401, 24935251]; tris(2-butoxyethyl) phosphate [PMID 29024780]; valproic acid [PMID 15901671, 19924110, 24383497, 24469401, 24935251, 28001369 and 5 more].
SLC1A2 is in a complex with H4C1; H4C11; H4C12; H4C13; H4C14; H4C15; H4C16; H4C2; H4C3; H4C4; H4C5; H4C6; H4C8; H4C9; RORA; YY1.